alpha-mannan degradation locus of Bacteroides thetaiotaomicron (PUL0378)

Experimentally studied polysaccharide utilization locus (dbCAN-PUL).
Substrate: alpha-mannan
Direction: degradation
Organism: Bacteroides thetaiotaomicron
Genome: AE015928.1, 4893415-4928241
Loci: BT_3773-BT_3792
Evidence: microarray, qPCR
PMID: 18996345
CAZyme families: GH92,CBM32|GH38,GT32,GT32,GH130,GH125,GH76,GH92,GH76
Paper: Mucosal glycan foraging enhances fitness and transmission of a saccharolytic human gut bacterial symbiont. 18996345, Cell Host Microbe. 2008 Nov 13;4(5):447-57. doi: 10.1016/j.chom.2008.09.007.

The distal human gut is a microbial bioreactor that digests complex carbohydrates. The strategies evolved by gut microbes to sense and process diverse glycans have important implications for the assembly and operation of this ecosystem. The human gut-derived bacterium Bacteroides thetaiotaomicron forages on both host and dietary glycans. Its ability to target these substrates resides in 88 polysaccharide utilization loci (PULs), encompassing 18% of its genome. Whole genome transcriptional profiling and genetic tests were used to define the mechanisms underlying host glycan foraging in vivo and in vitro. PULs that target all major classes of host glycans were identified. However, mucin O-glycans are the principal host substrate foraged in vivo. Simultaneous deletion of five genes encoding ECF-sigma transcription factors, which activate mucin O-glycan utilization, produces defects in bacterial persistence in the gut and in mother-to-offspring transmission. Thus, PUL-mediated glycan catabolism is an important component in gut colonization and may impact microbiota ecology.

Genes in order:

BT_3773, 1-2262 (+): CAZyme, GH92
BT_3774, 2527-6123 (-): CAZyme, CBM32 + GH38
BT_3775, 6719-7393 (-): CAZyme, GT32
BT_3776, 7415-8116 (-): CAZyme, GT32
BT_3777, 8122-8922 (-)
BT_3778, 9006-9950 (-)
BT_3779, 10034-11455 (-)
BT_3780, 11703-12854 (-): CAZyme, GH130
BT_3781, 13305-14750 (-): CAZyme, GH125
BT_3782, 14796-15959 (-): CAZyme, GH76
BT_3783, 15994-16941 (-)
BT_3784, 17000-19282 (-): CAZyme, GH92
BT_3785, 19279-19503 (-)
BT_3786, 19492-23529 (+): transcription factor, HTH_AraC,DBD-SUPERFAMILY + 0035607
BT_3787, 24048-25406 (+)
BT_3788, 25429-28530 (+): transporter, TC 1.B.14.6.1
BT_3789, 28550-30529 (+)
BT_3790, 30548-31522 (+)
BT_3791, 31593-33230 (+)
BT_3792, 33250-34827 (+): CAZyme, GH76